dicrotophos
Rattus norvegicus, Comparative Toxicogenomics Database, MeSH C000944

Dicrotophos results in decreased activity of protein:
- Ache (PMID 33720374)
